Reaction: (S)-methylmalonyl-CoA (MNXM1107904) + 2 NADPH (MNXM738702) + Hexa-methyl triacontanoic acid (C30:0, plus 6 methyl branches) (MNXM7421) = CO2 (MNXM13) + 2 NADP(+) (MNXM5) + CoA (MNXM727276) + Hepta-methyl dotriacontanoic acid (7 methyl branches) (MNXM7414) + H2O (WATER)
Not balanced or not checked.
Compounds:
- (S)-methylmalonyl-CoA (MNXM1107904; chebi:57327), C25H35N7O19P3S, charge -5, SMILES C[C@@H](C(=O)[O-])C(=O)SCCNC(=O)CCNC(=O)[C@H](O)C(C)(C)COP(=O)([O-])OP(=O)([O-])OC[C@H]1O[C@@H](N2C=NC3=C2N=CN=C3N)[C@H](O)[C@@H]1OP(=O)([O-])[O-]
- NADPH (MNXM738702; chebi:57783), C21H26N7O17P3, charge -4, SMILES NC(=O)C1=CN([C@@H]2O[C@H](COP(=O)([O-])OP(=O)([O-])OC[C@H]3O[C@@H](N4C=NC5=C4N=CN=C5N)[C@H](OP(=O)([O-])[O-])[C@@H]3O)[C@@H](O)[C@H]2O)C=CC1
- Hexa-methyl triacontanoic acid (C30:0, plus 6 methyl branches) (MNXM7421; biggM:hmtria)
- CO2 (MNXM13; chebi:16526), CO2, charge 0, SMILES O=C=O
- NADP(+) (MNXM5; chebi:58349), C21H25N7O17P3, charge -3, SMILES NC(=O)C1=CC=C[N+]([C@@H]2O[C@H](COP(=O)([O-])OP(=O)([O-])OC[C@H]3O[C@@H](N4C=NC5=C4N=CN=C5N)[C@H](OP(=O)([O-])[O-])[C@@H]3O)[C@@H](O)[C@H]2O)=C1
- CoA (MNXM727276; chebi:57287), C21H32N7O16P3S, charge -4, SMILES CC(C)(COP(=O)([O-])OP(=O)([O-])OC[C@H]1O[C@@H](N2C=NC3=C2N=CN=C3N)[C@H](O)[C@@H]1OP(=O)([O-])[O-])[C@@H](O)C(=O)NCCC(=O)NCCS
- Hepta-methyl dotriacontanoic acid (7 methyl branches) (MNXM7414; biggM:hpmdtria)
- H2O (WATER; mnx:WATER), H2O, charge 0, SMILES [H]O[H]

The same reaction in each source database:
- BiGG: CO2 CO2 + Coenzyme A + H2O H2O + 2 Nicotinamide adenine dinucleotide phosphate + Hepta-methyl dotriacontanoic acid (7 methyl branches) = 3 H+ + (S)-Methylmalonyl-CoA + 2 Nicotinamide adenine dinucleotide phosphate - reduced + Hexa-methyl triacontanoic acid (C30:0, plus 6 methyl branches)
- ModelSEED: 2 NADPH + 3 H+ + D-methylmalonyl-CoA + hexa-methyl triacontanoic acid (C30:0, plus 6 methyl branches) = H2O + 2 NADP + CoA + CO2 + hepta-methyl dotriacontanoic acid (7 methyl branches)

Names: fatty acid synthase - hepta-methyl dotriacontanoic acid; FASm320

Source identifiers: BiGG FASm320, ModelSEED rxn10731
MetaNetX MNXR99448
